A biosynthetic gene cluster
Organism: Rhodanobacter  thiooxydans LCS2 (NCBI taxon 1163409)
Biosynthetic class: ribosomal, RiPP (RiPP type Lasso peptide; precursor peptide WP_167316983.1, core MTQSQETEMDTNENIRSNAQDDVIELSVASVETKGVLPIGNEFMGHAATPGITE)
Locus: ZP_10205116.1, positions 1073-8318. Evidence linking the locus to the compound: Heterologous expression [doi:10.1002/bip.22326]
Annotation: completeness complete, quality medium, entry retired (validation failed).

Annotated genes
- WP_167316983.1: precursor

References: doi:10.1002/bip.22326

This cluster makes Rhodanodin (MIBiG BGC0003045).

Compounds
- Rhodanodin: class Linear; structure evidence: MS/MS [doi:10.1002/bip.22326]